# Insulin receptor substrate 2 with Phosphorylation (Insulin receptor substrate 2, IRS2, UniProt Q9Y4H2)

Organism: Homo sapiens
Cofactors: Phosphate

## Reactions it takes part in
Phosphatidylinositol 4,5-bisphosphate 3-kinase + Insulin receptor substrate 1 with Phosphorylation + Insulin receptor substrate 2 with Phosphorylation => Phosphatidylinositol 4,5-bisphosphate 3-kinase complex
Insulin receptor substrate 2 => Insulin receptor substrate 2 with Phosphorylation; catalysed by Insulin receptor